MNXR97932: Enolase

Reaction: (2R)-2-phosphoglycerate = phosphoenolpyruvate + H2O
Mass and charge balanced.
Compounds:
- (2R)-2-phosphoglycerate (MNXM275; chebi:58289), C3H4O7P, charge -3, SMILES O=C([O-])[C@@H](CO)OP(=O)([O-])[O-]
- phosphoenolpyruvate (MNXM73; chebi:58702), C3H2O6P, charge -3, SMILES C=C(OP(=O)([O-])[O-])C(=O)[O-]
- H2O (WATER; mnx:WATER), H2O, charge 0, SMILES [H]O[H]
EC numbers: 4.2.1.11 (phosphopyruvate hydratase)

The same reaction in each source database:
- BiGG ENO (Enolase): H2O H2O + Phosphoenolpyruvate = D-Glycerate 2-phosphate
- BiGG ENO_h (Enolase, chloroplast): D-Glycerate 2-phosphate = H2O H2O + Phosphoenolpyruvate
- BiGG ENOf (Enolase, flagellar): H2O H2O + Phosphoenolpyruvate = D-Glycerate 2-phosphate
- BiGG ENOm (Enolase, mitochondria): H2O H2O + Phosphoenolpyruvate = D-Glycerate 2-phosphate
- KEGG R00658 (2-phospho-D-glycerate hydro-lyase (phosphoenolpyruvate-forming)): 2-Phospho-D-glycerate <=> Phosphoenolpyruvate + H2O
- MetaCyc 2PGADEHYDRAT-RXN: 2-phospho-D-glycerate <=> phosphoenolpyruvate + H2O
- Rhea 10164: (2R)-2-phosphoglycerate = phosphoenolpyruvate + H2O
- SABIO-RK 8: 2-Phospho-D-glycerate = Phosphoenolpyruvate + H2O
- ModelSEED rxn00459 (2-phospho-D-glycerate hydro-lyase (phosphoenolpyruvate-forming); 14-3-2-protein; 2-Phospho-D-glucerate hydro-lyase; 2-Phospho-D-glycerate hydro-lyase; 2-phospho-D-glycerate hydro-lyase; 2-phosphoglycerate dehydratase; 2-phosphoglycerate enolase; 2-phosphoglyceric dehydratase; Phosphopyruvate hydratase; R00658; enolase; gamma-enolase; nervous-system specific enolase; phosphoenolpyruvate hydratase; phosphopyruvate hydratase): 2-Phospho-D-glycerate = H2O + Phosphoenolpyruvate
- ModelSEED rxn17748 (phosphoenolpyruvate hydratase; 14-3-2-protein; 2-Phospho-D-glucerate hydro-lyase; 2-Phospho-D-glycerate hydro-lyase; 2-phospho-D-glycerate hydro-lyase; 2-phospho-D-glycerate hydro-lyase (phosphoenolpyruvate-forming); 2-phosphoglycerate dehydratase; 2-phosphoglycerate enolase; 2-phosphoglyceric dehydratase; 2PGADEHYDRAT-RXN.d; Phosphopyruvate hydratase; enolase; gamma-enolase; nervous-system specific enolase; phosphopyruvate hydratase): 2-Phospho-D-glycerate = H2O + Phosphoenolpyruvate
- ModelSEED rxn30576 (2PGADEHYDRAT-RXN; 14-3-2-protein; 2-Phospho-D-glucerate hydro-lyase; 2-Phospho-D-glycerate hydro-lyase; 2-phospho-D-glycerate hydro-lyase; 2-phospho-D-glycerate hydro-lyase (phosphoenolpyruvate-forming); 2-phosphoglycerate dehydratase; 2-phosphoglycerate enolase; 2-phosphoglyceric dehydratase; Phosphopyruvate hydratase; enolase; gamma-enolase; nervous-system specific enolase; phosphoenolpyruvate hydratase; phosphopyruvate hydratase; reac_92): 2-Phospho-D-glycerate = H2O + Phosphoenolpyruvate
- ModelSEED rxn33498 (Phosphopyruvate hydratase; 14-3-2-protein; 2-Phospho-D-glucerate hydro-lyase; 2-Phospho-D-glycerate hydro-lyase; 2-phospho-D-glycerate hydro-lyase; 2-phospho-D-glycerate hydro-lyase (phosphoenolpyruvate-forming); 2-phosphoglycerate dehydratase; 2-phosphoglycerate enolase; 2-phosphoglyceric dehydratase; enolase; gamma-enolase; nervous-system specific enolase; phosphoenolpyruvate hydratase; phosphopyruvate hydratase; rxn84_x): 2-Phospho-D-glycerate = H2O + Phosphoenolpyruvate
- ModelSEED rxn35218 (enolase, mitochondria; 14-3-2-protein; 2-Phospho-D-glucerate hydro-lyase; 2-Phospho-D-glycerate hydro-lyase; 2-phospho-D-glycerate hydro-lyase; 2-phospho-D-glycerate hydro-lyase (phosphoenolpyruvate-forming); 2-phosphoglycerate dehydratase; 2-phosphoglycerate enolase; 2-phosphoglyceric dehydratase; Phosphopyruvate hydratase; R_ENOm; enolase; gamma-enolase; nervous-system specific enolase; phosphoenolpyruvate hydratase; phosphopyruvate hydratase): 2-Phospho-D-glycerate = H2O + Phosphoenolpyruvate
- ModelSEED rxn37952 (2PGADEHYDRAT-RXN.e; 14-3-2-protein; 2-Phospho-D-glucerate hydro-lyase; 2-Phospho-D-glycerate hydro-lyase; 2-phospho-D-glycerate hydro-lyase; 2-phospho-D-glycerate hydro-lyase (phosphoenolpyruvate-forming); 2-phosphoglycerate dehydratase; 2-phosphoglycerate enolase; 2-phosphoglyceric dehydratase; Phosphopyruvate hydratase; enolase; gamma-enolase; nervous-system specific enolase; phosphoenolpyruvate hydratase; phosphopyruvate hydratase): 2-Phospho-D-glycerate = H2O + Phosphoenolpyruvate
- ModelSEED rxn37953 (2PGADEHYDRAT-RXN.n; 14-3-2-protein; 2-Phospho-D-glucerate hydro-lyase; 2-Phospho-D-glycerate hydro-lyase; 2-phospho-D-glycerate hydro-lyase; 2-phospho-D-glycerate hydro-lyase (phosphoenolpyruvate-forming); 2-phosphoglycerate dehydratase; 2-phosphoglycerate enolase; 2-phosphoglyceric dehydratase; Phosphopyruvate hydratase; enolase; gamma-enolase; nervous-system specific enolase; phosphoenolpyruvate hydratase; phosphopyruvate hydratase): 2-Phospho-D-glycerate = H2O + Phosphoenolpyruvate
- VMH ENO: D-Glycerate 2-phosphate => Water + Phosphoenolpyruvate
